trans-cyclopropane-keto-meroacid-1-mycolate-ppm (cpd16983) in ModelSEED biochemistry

formula C97H186O15P2, charge -2, mass 1652.0

Formed in:
- H+ + Polyprenyl-mannose + trans-cyclopropane-keto-meroacid-1-mycolate <=> H2O + trans-cyclopropane-keto-meroacid-1-mycolate-ppm (rxn13528)
Consumed in:
- H+ + Trehalose 6-phosphate + trans-cyclopropane-keto-meroacid-1-mycolate-ppm <=> Polyprenyl-mannose + trans-keto-1-trehalose-monomyclolate-phosphate (rxn13558)